Pathway figure: Schematic diagram depicts the proposed and underlying mechanism that 17Beta-E2 induces mitophagy up-regulation to protect chondrocytes via the SIRT1-mediated AMPK/mTOR signaling pathway
Paper: 17β-Estradiol Induces Mitophagy Upregulation to Protect Chondrocytes via the SIRT1-Mediated AMPK/mTOR Signaling Pathway. Runhong Mei, et al. Front Endocrinol (Lausanne). 2020;11:615250. PMC7888342, F7

Caption: Schematic diagram depicts the proposed and underlying mechanism that 17β-E2 induces mitophagy up-regulation to protect chondrocytes via the SIRT1-mediated AMPK/mTOR signaling pathway.
